Organism: Pseudomonas aeruginosa PAO1
General function: Involved in ATP binding
Specific function: ATP + succinate + CoA = ADP + phosphate + succinyl-CoA

## Pathways
C5-Branched dibasic acid metabolism (pae00660); Citrate cycle (TCA cycle) (pae00020); Metabolic pathways (pae01100); Microbial metabolism in diverse environments (pae01120); Propanoate metabolism (pae00640); Reductive carboxylate cycle (CO2 fixation) (pae00720)

## Reactions
Succinyl-CoA + Adenosine diphosphate + Phosphate + ADP => Adenosine triphosphate + Coenzyme A + Succinic acid

## Metabolites
Adenosine triphosphate; ADP; Coenzyme A; Inorganic phosphate; Itaconic acid; Phosphate; Succinic acid; Succinyl-CoA

## Gene Ontology
Function: adenyl nucleotide binding; adenyl ribonucleotide binding; ATP binding; binding; catalytic activity; nucleoside binding; purine nucleoside binding
Process: metabolic process

Protein: Succinyl-CoA ligase [ADP-forming] subunit beta (sucC, PA1588); also called Succinyl-CoA synthetase subunit beta, SCS-beta